DUS3 (SGD:S000004393)
GO-CAM causal activity model. Organism: Saccharomyces cerevisiae S288C.

Annotated activities:
- DUS3 has mRNA binding [PMID 23222640]
- DUS3 acts in tRNA modification [PMID 14970222]
- DUS3 has tRNA dihydrouridine synthase activity [PMID 14970222]
- DUS3 has zinc ion binding [PMID 30358795]
Other statements:
- DUS3 (located in cytoplasm) [PMID 14562095]
- DUS3 (located in nuclear periphery) [PMID 25817432]
- DUS3 (located in nucleus) [PMID 14562095]